Pathway: AMP biosynthesis via de novo pathway
Organism: Histophilus somni (strain 2336) (Haemophilus somnus)

Class: Purine metabolism

Sub-pathway: AMP from IMP
Step 1 of 2: Adenylosuccinate synthetase, gene purA (HSM_0287), UniProt B0UW92, EC 6.3.4.4
  IMP + L-aspartate + GTP = N(6)-(1,2-dicarboxyethyl)-AMP + GDP + phosphate + 2 H(+) [RHEA:15753]
  Cofactors: Mg(2+)
  Location: Cytoplasm
  Function: Plays an important role in the de novo pathway of purine nucleotide biosynthesis. Catalyzes the first committed step in the biosynthesis of AMP from IMP.
  Evidence for the pathway: by sequence model
